OptFlux repository model AraGEM: Pyruvate transporter
Organism: Arabidopsis thaliana
2 reactions.

1. TCM1
   Pyruvate_c [cytosol] ⇌ Pyruvate_m [mitochondrion]

2. TCP3
   Pyruvate_c [cytosol] ⇌ Pyruvate_p [plastid]